Possible Homo sapiens genes, matched automatically to the figure's text: SEC61A1, SYVN1, VCP, EIF4G2, PSMD2, CFDP1, GEMIN4, PSMA1, PSMA2, PSMA3, PSMA4, PSMA5, PSMA6, PSMA7, PSMA8, PSMB1, PSMB10, PSMB2, PSMB3, PSMB4, PSMB5, PSMB6, PSMB7, PSMB8, PSMB9, PSMC1, PSMC2, PSMC3, PSMC4, PSMC5, PSMC6, PSMD1, PSMD10, PSMD11, PSMD12, PSMD13, PSMD14, PSMD3, PSMD4, PSMD5, PSMD6, PSMD7, PSMD8, PSMD9, PSME1, PSME2, PSME3, PSMF1, SEM1, USP5

Caption: Overview of MP folding in the early secretory pathway of mammalian cells. This figure encompasses ERAD, ERAF, and ERES, plus some components of the broader proteostatic network.
Paper: Folding and Misfolding of Human Membrane Proteins in Health and Disease: From Single Molecules to Cellular Proteostasis. Justin T. Marinko, et al. Chem Rev. 2019 May 8;119(9):5537-5606. PMC6506414, F13
Pathway figure: Overview of MP folding in the early secretory pathway of mammalian cells
